NtrC regulon
Oceanospirillum sp. MED92, RegPrecise 3

Biological process: Nitrogen assimilation
Effector: Phosphorylated NtrB, signal histidine kinase
Regulator family: Fis
Regulator locus tag: MED92_00660
Regulog: NtrC - Oceanospirillales/Alteromonadales
Regulator type: Transcription factor
Regulation mode: activator (repressor)
Size: 5 genes in 3 operons
Method: comparative genomics reconstruction; positions are relative to the first gene's start codon

Regulated operons:
Operon glnK-amtB
  Sites: AGCACCAAATTGGTGCA at -222 (score 5.5); CGCCCCATTTTATTGCA at -180 (score 4.3)
  glnK (MED92_06736): Nitrogen regulatory protein P-II
  amtB (MED92_06731): Ammonium transporter
Operon ntrB-ntrC
  Site: TGCACTGTTTTGGTGCG at -148 (score 5.3)
  ntrB (MED92_00655): Nitrogen regulation protein NR(II) (EC 2.7.3.-)
  ntrC (MED92_00660): Nitrogen regulation protein NR(I), Fis family
Operon glnA
  Sites: TGCTCTATTTTGGTGCA at -209 (score 5.4); TGCTCTATTTTGGTGCA at -178 (score 5.4)
  glnA (MED92_00650): Glutamine synthetase type I (EC 6.3.1.2)
